Organism: Citrobacter koseri ATCC BAA-895
Source: RegPrecise 3
Regulator type: Transcription factor
Regulation mode: repressor
Size: 3 genes in 3 operons
Method: comparative genomics reconstruction; positions are relative to the first gene's start codon

Regulated operons:
Operon fabB
  Site: GGCGTACAAGTGTACGCT at -65 (score 6.4)
  fabB (CKO_00462): 3-oxoacyl-[acyl-carrier-protein] synthase I
Operon fabA
  Site: AGCGTACACGTGTTAGCT at -56 (score 6.3)
  fabA (CKO_02114): 3-hydroxydecanoyl-[acyl-carrier-protein] dehydratase
Operon hyIII
  Site: AGCTAACAGGTGTTCACT at -80 (score 5.1)
  hyIII (CKO_04262): COG1272: Predicted membrane protein, hemolysin III homolog

Regulon: FabR regulon
Biological process: Fatty acid biosynthesis
Effector: Unsaturated acyl-ACP; Unsaturated acyl-CoA
Regulator family: TetR
Regulator locus tag: CKO_03029
Regulog: FabR - Enterobacteriales
